Automatic matches of the figure's words to Homo sapiens gene names (unchecked): SRC, RHOA, CDC42

Caption: Activation of G protein coupled receptors (GPCR) and receptor tyrosine kinases (RTK) initiates activation of parallel signaling cascades that culminate in actin filament remodeling, changes matrix adhesiveness and regulation of myosin II motors that generate traction force. Immediate post-receptor events include activation of trimeric G proteins, Src family tyrosine kinases, phospholipase C (PLC) and PIP2, PI3-kinases (PI3-K) and increased Ca2+. Multiple small G proteins (RhoA, Rac, Cdc42) and calmodulin (CaM) then activate downstream targets that are shown here in darker shades of red. Some targets are effector proteins that regulate actin polymerization including the formins (mDIA1 and mDIA2), WAVE and WASP and the ARP2/3 complex. Other targets include members of the MAP kinase family (p38 MAPK and ERK), Rho kinases (ROCK) and p21-activated protein kinases (PAK). The signaling kinases phosphorylate other protein kinases (MAPKAPK, LIMK) or phosphatases (MLCP) to regulate effector proteins (dark blue ovals) that control actin polymerization and traction forces generated by myosin II. Most of the schematic is organized as sets of parallel linear signaling cascades, which is an oversimplification for the sake of clarity. Pathway convergence and crosstalk are known to occur between the pathways shown. Regulation of MLCK is a good example where both positive and negative inputs are integrated to determine the level of myosin II regulatory light chain phosphorylation and traction force. Reprinted from Gerthoffer271 by permission of the American Heart Association.
Paper: Motility, Survival and Proliferation. William T. Gerthoffer, et al. Compr Physiol. ;2(1):255-281. PMC4120710, F6
Pathway figure: Motility, Survival and Proliferation
